Organisms with evidence: Atractylodes lancea, Eucalyptus piperita, Guatteriopsis blepharophylla, Guatteriopsis friesiana, Guatteriopsis hispida, Hedychium, Magnolia obovata, Zingiber zerumbet
Source: MetaCyc

Reactions in order:
1. (2E,6E)-farnesyl diphosphate + H2O => α-eudesmol + diphosphate (EC 4.2.3.85)
   enzyme: α-eudesmol synthase [Zingiber zerumbet], encoded by zss2 (B1B1U4)
2. (2E,6E)-farnesyl diphosphate + H2O => β-eudesmol + diphosphate (EC 4.2.3.68)
   enzyme: β-eudesmol synthase [Zingiber zerumbet], encoded by zss2 (B1B1U4)
3. (2E,6E)-farnesyl diphosphate + H2O => diphosphate + 10-epi-γ-eudesmol (EC 4.2.3.84)
   enzyme: 10-epi-γ-eudesmol synthase [Zingiber zerumbet], encoded by zss2 (B1B1U4)

Genes (1): zss2

The pathway described above is: eudesmol biosynthesis

Identifier: PWY-6271
Pathway class: Sesquiterpenoid Biosynthesis
Linked pathways: (2E,6E)-farnesyl diphosphate -> trans, trans-farnesyl diphosphate biosynthesis
Expected taxonomic range: Viridiplantae
Expected taxonomic range: Viridiplantae
References: PMID 10915814, 18495186, 18787781, 19385181, 11411523, 18242187

Summary:
Eudesmol was first identified in Eucalyptus piperita in 1920's, it occurs in the eucalyptus oil in both the liquid and crystal forms [Baker20]. It is also found in a many other plants. Eudesmol is a bicyclic sesquiterpenoid. It has several interesting biological properties and is being investigated as an bioctive agent. It is an effective insect repellent, plant species emit 2-(Decahydro-4a-methyl-1-methylenenaphthalen-7-yl)-propan-2-ol which deter pests.

α-eudesmol is a potent inhibitor of presynaptic omega-agatoxin IVA-sensitive (P/Q-type) Ca(2+) channel. It acts as a channel blocker and is being studied as a useful drug for the treatment of neurogenic inflammation in the trigemino-vascular system, particularly migraine [PMID 10915814].

β-eudesmol has been isolated from rhizomes of Hedychium spp [PMID 19385181] and Atractylodes lancea [PMID 18787781]. α-humulene, α-humulene and 10-epi-γ-eudesmol are present in significant quantities in the esstential oils of Guatteriopsis blepharophylla and related species and they are considered to contribute to the antimicrobial properties of this oil [PMID 18495186].

The eudesmols in the Japanese herbal extract from barks of Magnolia obovata, along with other consituents are shown to be involved in the inhibition of nitric oxide production in lipopolysaccharide-activated macrophages [PMID 11411523].

Very little is known about the biosynthetic route of these sesquiterpenoids and in this pathway the depiction of the reactions catalyzed by zerumbone biosynthesis beta eudesmol synthase in Zingiber zerumbet rhizome bracts indicate that it may be a multifunctional synthase [PMID 18242187].
